Organism: Homo sapiens

Regulation collected from pathway and interaction resources:
FOXP3 (Forkhead box protein P3) regulates transcription of [this gene product] [HTRIdb; PMID 20554955]

Intercellular roles and location: ecm, ecm regulator, secreted

Target: HMSD
Identifier: A8MTL9
Protein name: Serpin-like protein HMSD